MNXR96876: Adenylate kinase

Reaction: 2 CDP (MNXM1102191) = CMP (MNXM1103302) + CTP (MNXM1103718)
Mass and charge balanced.
Compounds:
- CDP (MNXM1102191; chebi:58069), C9H12N3O11P2, charge -3, SMILES NC1=NC(=O)N([C@@H]2O[C@H](COP(=O)([O-])OP(=O)([O-])[O-])[C@@H](O)[C@H]2O)C=C1
- CMP (MNXM1103302; chebi:60377), C9H12N3O8P, charge -2, SMILES NC1=NC(=O)N([C@@H]2O[C@H](COP(=O)([O-])[O-])[C@@H](O)[C@H]2O)C=C1
- CTP (MNXM1103718; chebi:37563), C9H12N3O14P3, charge -4, SMILES NC1=NC(=O)N([C@@H]2O[C@H](COP(=O)([O-])OP(=O)([O-])OP(=O)([O-])[O-])[C@@H](O)[C@H]2O)C=C1

The same reaction in each source database:
- BiGG CPK1 (Adenylate kinase): 2 CDP C9H12N3O11P2 = CMP C9H12N3O8P + CTP C9H12N3O14P3
- BiGG CYTK6n (Cytidylate kinase (CMP,CTP),nuclear): 2 CDP C9H12N3O11P2 = CMP C9H12N3O8P + CTP C9H12N3O14P3
- VMH CYTK6: CMP + CTP => 2 CDP
- VMH CYTK6n: CTP + CMP => 2 CDP
